flavonol-3-O-glycoside glucosyltransferase
EC 2.4.1.240
Class: Transferases > Glycosyltransferases > Hexosyltransferases
Systematic name: UDP-glucose:flavonol-3-O-beta-D-glucosyl-(1->2)-beta-D-glucoside 2'''-O-beta-D-glucosyltransferase

Reaction
* UDP-glucose + a flavonol 3-O-beta-D-glucosyl-(1->2)-beta-D-glucoside = UDP + a flavonol 3-O-beta-D-glucosyl-(1->2)-beta-D-glucosyl-(1->2)-beta-D-glucoside

Reactions in KEGG
* Kaempferol 3-O-beta-D-glucosyl-(1->2)-beta-D-glucoside + UDP-glucose <=> Kaempferol 3-sophorotrioside + UDP (R06805)
* Quercetin 3-O-beta-D-glucosyl-(1->2)-beta-D-glucoside + UDP-glucose <=> Quercetin 3-sophorotrioside + UDP (R06813)
* UDP-glucose + Flavonol 3-O-beta-D-glucosyl-(1->2)-beta-D-glucoside <=> UDP + Flavonol 3-O-beta-D-glucosyl-(1->2)-beta-D-glucosyl-(1->2)-beta-D-glucoside (R07340)

Substrates
* UDP-glucose; flavonol 3-O-beta-D-glucosyl-(1->2)-beta-D-glucoside

Products
* UDP; flavonol 3-O-beta-D-glucosyl-(1->2)-beta-D-glucosyl-(1->2)-beta-D-glucoside

Pathways
* Flavone and flavonol biosynthesis (map00944)
* Biosynthesis of secondary metabolites (map01110)

Comment
* One of three specific glucosyltransferases in pea (Pisum sativum) thatsuccessively add a beta-D-glucosyl group first to O-3 of kaempferol, and then to O-2 of the previously added glucosyl group giving the 3-O-sophoroside and then the 3-O-sophorotrioside (see also EC 2.4.1.91 flavonol 3-O-glucosyltransferase, and EC 2.4.1.239 flavonol-3-O-glucoside glucosyltransferase).

History
* EC 2.4.1.240 created 2004

References
* Jourdan PS and Mansell RL. Isolation and partial characterization of three glucosyl transferases involved in the biosynthesis of flavonol triglucosides in Pisum sativum L. Arch Biochem Biophys 213:434-43 (1982) PMID:6462109
